jasmonic acid biosynthesis (MetaCyc pathway)

19 reactions in ModelSEED biochemistry, ordered through shared intermediates.

1. NADP + OPC-8:0 <=> NADPH + H+ + 12-OPDA
  8-[(1R,2R)-3-oxo-2-{(Z)-pent-2-enyl}cyclopentyl]octanoate:NADP+ 4-oxidoreductase, rxn02441; EC 1.3.1.42
2. O2 + Linolenate => 13(S)-HPOT
  R07869, rxn07659; EC 1.13.11.12
3. 13(S)-HPOT => H2O + 12,13(S)-EOT
  (9Z,11E,15Z)-(13S)-hydroperoxyoctadeca-9,11,15-trienoate 12,13-hydro-lyase [(9Z,15Z)-(13S)-12,13-epoxyoctadeca-9,11,15-trienoate-forming], rxn07653; EC 4.2.1.92
4. 12,13(S)-EOT => 12-OPDA
  (9Z)-(13S)-12,13-Epoxyoctadeca-9,11,15-trienoate isomerase, rxn02442; EC 5.3.99.6
5. ATP + CoA + OPC-8:0 <=> PPi + AMP + OPC8-CoA
  R07887, rxn07677; EC 6.2.1.-; dG'0 -3.2 +/- 1.6 kcal/mol (dGPredictor)
6. O2 + OPC8-CoA => H2O2 + OPC8-trans-2-enoyl-CoA
  RXN-10696.c, rxn21058; EC 1.3.3.6
7. OPC8-3-hydroxyacyl-CoA <=> H2O + OPC8-trans-2-enoyl-CoA
  RXN-10697.c, rxn21060; EC 4.2.1.17; dG'0 0.6 +/- 0.4 kcal/mol (eQuilibrator)
8. NAD + OPC8-3-hydroxyacyl-CoA <=> NADH + H+ + OPC8-3-ketoacyl-CoA
  RXN-10698.c, rxn21061; EC 1.1.1.35; dG'0 6.4 +/- 0.3 kcal/mol (eQuilibrator)
9. CoA + OPC8-3-ketoacyl-CoA <=> Acetyl-CoA + OPC6-CoA
  RXN-10699.c, rxn21062; EC 2.3.1.16; dG'0 -7.4 +/- 0.4 kcal/mol (eQuilibrator)
10. O2 + OPC6-CoA => H2O2 + OPC6-trans-2-enoyl-CoA
  RXN-10706.c, rxn21069; EC 1.3.3.6
11. OPC6-3-hydroxyacyl-CoA <=> H2O + OPC6-trans-2-enoyl-CoA
  RXN-10704.c, rxn21067; EC 4.2.1.17; dG'0 0.6 +/- 0.4 kcal/mol (eQuilibrator)
12. NAD + OPC6-3-hydroxyacyl-CoA <=> NADH + H+ + OPC6-3-ketoacyl-CoA
  RXN-10702.c, rxn21065; EC 1.1.1.35; dG'0 6.4 +/- 0.3 kcal/mol (eQuilibrator)
13. CoA + OPC6-3-ketoacyl-CoA <=> Acetyl-CoA + OPC4-CoA
  RXN-10700.c, rxn21063; EC 2.3.1.16; dG'0 -7.4 +/- 0.4 kcal/mol (eQuilibrator)
14. O2 + OPC4-CoA => H2O2 + OPC4-trans-2-enoyl-CoA
  RXN-10707.c, rxn21071; EC 1.3.3.6
15. OPC4-3-hydroxyacyl-CoA <=> H2O + OPC4-trans-2-enoyl-CoA
  RXN-10705.c, rxn21068; EC 4.2.1.17; dG'0 0.6 +/- 0.4 kcal/mol (eQuilibrator)
16. NAD + OPC4-3-hydroxyacyl-CoA <=> NADH + H+ + OPC4-3-ketoacyl-CoA
  RXN-10703.c, rxn21066; EC 1.1.1.35; dG'0 6.4 +/- 0.3 kcal/mol (eQuilibrator)
17. CoA + OPC4-3-ketoacyl-CoA <=> Acetyl-CoA + jasmonoyl-CoA
  RXN-10701.c, rxn21064; EC 2.3.1.16; dG'0 -7.4 +/- 0.4 kcal/mol (eQuilibrator)
18. H2O + jasmonoyl-CoA => CoA + H+ + (+)-7-Isojasmonic acid
  RXN-10708.c, rxn21073; EC 3.1.2.20; dG'0 -7.0 +/- 0.4 kcal/mol (eQuilibrator)
19. (+)-7-Isojasmonic acid <=> Jasmonate
  RXN-745.c, rxn24296; dG'0 0.0 +/- 0.0 kcal/mol (eQuilibrator)

Classes: Jasmonate Biosynthesis; Fatty Acid Derivative Biosynthesis; Plant Hormone Biosynthesis; Hormone Biosynthesis; Secondary Metabolite Biosynthesis